Category: cytokine il17 family
Organism: Homo sapiens
Source: ICELLNET, functional category of intercellular communication
Parent category: ligand

Members (5):
IL17A, IL17B, IL17C, IL17F, IL25